Organism: Homo sapiens
Source: HGNC, functional category of intercellular communication
Parent category: ion channel

Members (1):
HVCN1

Category: hydrogen voltage gated